OptFlux repository model iCAC490: Fructose and mannose metabolism
Organism: Clostridium acetobutylicum ATCC 824
10 reactions and 10 genes.

- D-Mannose 6-phosphate <=> 0.01 H+ + D-Mannose 1-phosphate in the cytoplasm. D-Mannose 6-phosphate 1,6-phosphomutase (EC 5.4.2.8), encoded by CAC2337|CAC2981.
- GTP + 0.49 H+ + D-Mannose 1-phosphate => Diphosphate + GDP-mannose in the cytoplasm. GTP:alpha-D-mannose-1-phosphate guanylyltransferase (EC 2.7.7.13), encoded by CAC2981|CAC3056.
- Orthophosphate + GDP-mannose => GDP + 0.61 H+ + D-Mannose 1-phosphate in the cytoplasm. GDP:D-mannose-1-phosphate guanylyltransferase (EC 2.7.7.22), encoded by CAC2968|CAC3058|CAC3072.
- D-Mannose 6-phosphate <=> D-Fructose 6-phosphate in the cytoplasm. D-mannose-6-phosphate aldose-ketose-isomerase (EC 5.3.1.8), encoded by CAC2918.
- NAD+ + D-Mannitol 1-phosphate <=> NADH + 1.1 H+ + D-Fructose 6-phosphate in the cytoplasm. D-Mannitol-1-phosphate:NAD+ 5-oxidoreductase (EC 1.1.1.17), encoded by CAC0157.
- ATP + D-Fructose 6-phosphate => ADP + 0.86 H+ + D-Fructose 1,6-bisphosphate in the cytoplasm. ATP:D-fructose-6-phosphate 1-phosphotransferase (EC 2.7.1.11), encoded by CAC0517.
- 0.07 H+ + D-Fructose 1,6-bisphosphate <=> Glycerone phosphate + D-Glyceraldehyde 3-phosphate in the cytoplasm. beta-D-fructose-1,6-bisphosphate D-glyceraldehyde-3-phosphate-lyase (EC 4.1.2.13), encoded by CAC0827|CAP0064.
- D-Glyceraldehyde 3-phosphate <=> 0.07 H+ + Glycerone phosphate in the cytoplasm. D-glyceraldehyde-3-phosphate aldose-ketose-isomerase (EC 5.3.1.1), encoded by CAC0711.
- H2O + 0.34 H+ + D-Fructose 1,6-bisphosphate => Orthophosphate + D-Fructose 6-phosphate in the cytoplasm. beta-D-Fructose 1,6-bisphosphate 1-phosphohydrolase (EC 3.1.3.11), encoded by CAC1088|CAC1572.
- ATP + D-Fructose 1-phosphate => ADP + 0.85 H+ + D-Fructose 1,6-bisphosphate in the cytoplasm. ATP:D-fructose-1-phosphate 6-phosphotransferase (EC 2.7.1.56), encoded by CAC0232.